Folate Metabolism in Plasmodium berghei
Subsystem of iAM_Pb448, a genome-scale metabolic model of Plasmodium berghei. It holds 9 reactions and 7 genes.
The model file names no subsystems; reactions are grouped by the subsystem or pathway that their identifiers have in BiGG, VMH, KEGG or MetaCyc, so a group may be only a fragment of its pathway.

reaction | equation | compartment | EC | gene rule | PMID
AKP1: Alkaline phosphatase  Dihydroneopterin | 2-Amino-4-hydroxy-6-(erythro-1,2,3-trihydroxypropyl)dihydropteridine triphosphate + 3 H2O => Dihydroneopterin + 2 H+ + 3 Phosphate | cytosol | 3.1.3.1 | PBANKA_144100 | -
MTHFD: Methylenetetrahydrofolate dehydrogenase (NADP) | 5,10-Methylenetetrahydrofolate + NADP+ <=> 5,10-Methenyltetrahydrofolate + NADPH | cytosol | 1.5.1.5 | PBANKA_112950 | -
MTHFC: Methenyltetrahydrofolate cyclohydrolase | H2O + 5,10-Methenyltetrahydrofolate => 10-Formyltetrahydrofolate + H+ | cytosol | 3.5.4.9, 1.5.1.15 | PBANKA_112950 | -
THFAT: Tetrahydrofolate aminomethyltransferase | H2O + 5,10-Methenyltetrahydrofolate => 5-Formyltetrahydrofolate + H+ | cytosol | 2.1.2.10 | PBANKA_114130 or PBANKA_135700 or PBANKA_131590 | -
MTHFR2: 5,10-methylenetetrahydrofolate reductase (NADH) | 2 H+ + 5,10-Methylenetetrahydrofolate + NADH => 5-Methyltetrahydrofolate + NAD+ | cytosol | 1.5.1.20 | - | -
MTHFR3: 5 10 methylenetetrahydrofolatereductase  NADPH | 2 H+ + 5,10-Methylenetetrahydrofolate + NADPH => 5-Methyltetrahydrofolate + NADP+ | cytosol | 1.5.1.20 | - | -
FPGS: Folylpolyglutamate synthetase | 4 ATP + 4 L-Glutamate + 5,6,7,8-Tetrahydrofolate => Pentaglutamyl folate (THF) + 4 ADP + 4 H+ + 4 Phosphate | cytosol | - | PBANKA_134000 | -
HPPK: 2-amino-4-hydroxy-6-hydroxymethyldihydropteridine diphosphokinase | 2 Amino 4 hydroxy 6 hydroxymethyl 7 8 dihydropteridine + ATP => 2 Amino 4 hydroxy 6 hydroxymethyl 7 8 dihydropteridine diphosphate + AMP + H+ | cytosol | - | PBANKA_142670 | -
FOLD3: Dihydropteroate synthase | 2 Amino 4 hydroxy 6 hydroxymethyl 7 8 dihydropteridine diphosphate + 4-Aminobenzoate => Dihydropteroate + Diphosphate | cytosol | 2.5.1.15 | PBANKA_142670 | -

Genes: PBANKA_144100, PBANKA_112950, PBANKA_142670, PBANKA_134000, PBANKA_114130, PBANKA_135700, PBANKA_131590